DRD4
Type: protein
Organism: Homo sapiens
Identifier: P21917
Protein name: Dopamine receptor D4

Curated causal relations that act on it:
dopamine (small molecule) up-regulates the activity of DRD4 by chemical activation.
  Evidence (PMID 31160049; Homo sapiens, HEK-293A cell; Ligand-GPCR dataset): Here we systematically quantified ligand-induced interactions between 148 GPCRs and all 11 unique G alpha subunit C-termini. For each receptor, we probed chimeric G alpha subunit activation via a transforming growth factor-alpha (TGF alpha) shedding response in HEK293 cells lacking endogenous Gq/11- and G12/13- signaling.   We defined positive coupling if any member of the subfamily scored LogRAi ≥ -1 and negative coupling if all of the members scored LogRAi < -1 (Figure 3A-B). ROC analysis gives AUC = 0.78 (Figure S4A) when considering high-confidence known coupling data and suggested a threshold of LogRAi ≥ -1.0 for defining true couplings.   The score associated to this interaction has a LogRAi ≥ -1.0.

zotepine (chemical) down-regulates the activity of DRD4 by chemical inhibition.
  Evidence (PMID 8935801; Cricetulus griseus, CHO cell): Risperidone and its active metabolite 9-OH-risperidone were compared to reference antipsychotic drugs (haloperidol, pipamperone, fluspirilene, clozapine, zotepine) and compounds under development (olanzapine, seroquel, sertindole, ORG-5222, ziprasidone) for in vitro binding to neurotransmitter receptors in brain tissue and on membranes of recombinant cells expressing cloned human receptors and for in vivo occupancy of neurotransmitter receptors in rat and guinea-pig brain following acute treatment (2 h., s.c.). The binding affinities of the compounds for various neurotransmitter receptors were measured using membrane preparations of animal brain regions and of recombinant cells expressing cloned, mostly human receptors. Receptors, tissues and cells are indicated in Table I; results are shown in Table 4A-B.